Mecp2 and associated Rett syndrome
Organism: Mus musculus. WikiPathways WP2910.
Classified as: regulatory pathway; disease pathway; regulatory pathway pertinent to the brain

Mecp2 is in many mammals an important regulator of neuronal function and development. It affects all cell types, especially neurons but also astrocytes, oligodendrocytes, and glial cells. Mecp2 plays an important role in neuronal differentiation, maturation, morphology and function and influences synaptic plasticity. Mutations impairing the proper function of Mecp2 are mainly associated with the Rett syndrome but may also contribute to other neurological disorders like schizophrenia, FASD (fetal alcohol syndrome), PPM-X-syndrome, autism, Prader-Will-syndrome, and Angelman-syndrome. Dependant on the cofactors Mecp2 acts as an activator or repressor of transcription and micro RNA production. It affects RNA splicing and regulates chromatin structure together with HP1 and interferes in methylation of DNA (epigenetics). The expression of Mecp2 itself is highly regulated by promotor elements, cis-regulatory elements, polyadenylation, promotor DNA methylation and miRNA. 
The pathway is demonstrated for mouse but as the genes are highly conserved in mammals, many of these are valid for human, too.

Steps of the pathway:
- (TAP1, SP1, TAF1, C/EBP (Cebpd), CTCF, SP3, E2F1) leads to Mecp2
- Mecp2 inhibits Glutamate
- Mecp2 leads to (CNPase, Mbp, Mag)
- Mecp2 leads to (Apoc2, Nrep, Csrp1, Cdon)
- Mecp2 leads to (PRPF3, YB1 (Ybx1), Mecp2)
- Mecp2 leads to HP1
- Mecp2 leads to cofactors (Ncor1:HB1:YB1 (Ybx1):Smc3:Sin3a:Mecp2 complex)
- Mecp2 leads to Tet1:Mecp2 complex
- Mecp2 inhibits (Ak087060, Ak081227)
- Mecp2 inhibits (mmu-miR-184-3p, mmu-miR-29b-1-5p, mmu-miR-193a-5p, mmu-miR-137-5p, mmu-miR-329-5p, mmu-miR-199b-5p, mmu-miR-296-5p, mmu-miR-382-3p, mmu-miR-221-5p, mmu-miR-187-5p, mmu-miR-92a-3p)
- Mecp2 stimulates (mmu-miR-222-5p, mmu-miR-199a-3p, mmu-miR-130a-3p, mmu-miR-146b-3p, mmu-miR-342-3p, mmu-miR-409-3p, mmu-miR-146a-5p, mmu-miR-221-5p, mmu-miR-122-5p)
- (PRPF3, YB1 (Ybx1), Mecp2) leads to (Fgf4, Nf1, Fut8, Fgf3, NR1/GRIN1, Dlx5, Fgf5, Fgf2)
- HP1 leads to DNA binding
- cofactors (Ncor1:HB1:YB1 (Ybx1):Smc3:Sin3a:Mecp2 complex) inhibits (Mef2c, A2bp1 (Gm41414))
- cofactors (Ncor1:HB1:YB1 (Ybx1):Smc3:Sin3a:Mecp2 complex) inhibits Bdnf
- Tet1:Mecp2 complex stimulates (Sst, Gamt, Oprk1, Gprin1, Creb1)
- Tet1:Mecp2 complex stimulates Bdnf
- (mmu-miR-199a-3p, mmu-miR-483-5p, mmu-miR-132-5p, mmu-miR-30a-3p, mmu-miR-152-5p) inhibits Mecp2
- mmu-miR-130b -- Mecp2
- MYT1 inhibits Mecp2
- Dlx5 stimulates GAD1
- GAD1 leads to GABA
- (Brn2 (Pou3f2), BCL6, REST) inhibits Mecp2
- (Brn3 (Pou4f1), MYT1, SP1) leads to Mecp2
- Fgf2 leads to cell proliferation
- hnRNP F (Hnrnpf) leads to Mecp2
- NR1/GRIN1 leads to NMDA receptor
- hnRNP H (Hnrnph1) inhibits Mecp2
- Ak087060 leads to Arhgef26
- Arhgef26 leads to macropinocytosis
- Ak081227 leads to Gabrr2
- Gabrr2 leads to GABA-receptor
- mmu-miR-137-5p inhibits Ezh2
- Ezh2 leads to H3
- H3 leads to DNA binding

Gene products (73): Ncor1, mmu-miR-222-5p, Myt1, Pou4f1, mmu-miR-184-3p, mmu-miR-29b-1-5p, mmu-miR-193a-5p, Apoc2, Fgf4, mmu-miR-137-5p, mmu-miR-329-5p, Bdnf, Nf1, Sst, Nrep, Fut8, mmu-miR-199a-3p, Mecp2, Pou3f2, Ybx1, Fgf3, mmu-miR-130a-3p, Smc3, mmu-miR-130b, Grin1, mmu-miR-146b-3p, mmu-miR-483-5p, Mef2c, Tap1, Gm41414, Cnp, mmu-miR-132-5p, Ezh2, Gamt, mmu-miR-199b-5p, H3, Oprk1, mmu-miR-296-5p, Arhgef26, Sin3a, Sp1, Gad1, Taf1, Hnrnph1, mmu-miR-342-3p, Csrp1, mmu-miR-382-3p, Dlx5, mmu-miR-221-5p, mmu-miR-30a-3p, mmu-miR-409-3p, Cdon, Cebpd, mmu-miR-146a-5p, Mbp, Bcl6, Gabrr2, Ctcf, Sp3, mmu-miR-187-5p, mmu-miR-152-5p, Prpf3, E2f1, Fgf5, Rest, Mag, Fgf2, Gprin1, Tet1, mmu-miR-92a-3p, Hnrnpf, mmu-miR-122-5p, Creb1

Small molecules: GABA (CHEBI:16865), Glutamate (CHEBI:29987)

Diagram labels: Promotor elements; Microglia; Oligodendrocytes; regulation by miRNA (mostly posttranscriptional repression); Astrocytes; Cis-Regulatory Elements; Effects on other cells than neurons; transcriptional regulation of Mecp2; alternative splicing of:; Trans-regulator Elements stimulate/inhibit by Polyadenylation of Mecp2; DNA condensing; transcriptional regulation by Mecp2; Repressor complex formation by phosphorylation of Mecp2; micro RNA regulation miRNA; Activation complex; long noncoding RNA regulation lncRNA; activated by Mecp2; repressed by Mecp2
Notes on components:
- Ncor1: nuclear receptor co-repressor 1
- MYT1: myelin transcription factor 1
- MYT1: proof of Mecp2 inhibition in Oligodendrocytes
- Brn3 (Pou4f1): POU domain, class 4, transcription factor 1
- mmu-miR-184-3p: The effect of Mecp2 on miR-184 is discussed controversially: Nomura et al. 2008 reports an Mecp2 dependant repression of miR-184 while Liu et al. 2010 reports no effect of Mecp2 but an MBD1 dependant regulation of miR-184
- Apoc2: apolipoprotein C-II
- mmu-miR-137-5p: influences neuronal stem cell proliferation and differentiation
- mmu-miR-137-5p: MeCP2 and Sox2 bind directly to the 5' regulatory region of miR-137 in aNSCs
- Bdnf: brain derived neurotrophic factor
- Nf1: neurofibromatosis 1
- HB1: chromatin factor, data obtained using human cell line and mouse primary tissue
- Nrep: neuronal regeneration related protein
- Fut8: fucosyltransferase 8
- Mecp2: methyl CpG binding protein 2
- Brn2 (Pou3f2): POU domain, class 3, transcription factor 2
- YB1 (Ybx1): data obtained with human cell line and mouse primary tissue
- Fgf3: fibroblast growth factor 3
- mmu-miR-130a-3p: Base sequence! It is unclear which mature miRNA was tested.
- Smc3: tructural maintenance of chromosomes 3
- mmu-miR-130b: reported for human only
- mmu-miR-130b: binding site at 3'UTR of Mecp2 reported, regulative effect unclear
- NR1/GRIN1: related to FASD (fetal alcohole spectrum disorder)
- NR1/GRIN1: NMDA receptor subunit: There are 8 different variants of NR1, produced by alternative splicing of GRIN1
- Mef2c: myocyte enhancer factor 2C
- TAP1: transporter 1, ATP-binding cassette, sub-family B (MDR/TAP)
- A2bp1 (Gm41414): ataxin 2 binding protein 1
- CNPase: 2',3'-cyclic nucleotide 3' phosphodiesterase
- Ezh2: histone H3 lysine 27 methyltransferase
- Gamt: guanidinoacetate methyltransferase
- Oprk1: opioid receptor, kappa 1
- Arhgef26: Rho guanine nucleotide exchange factor (GEF) 26
- SP1: trans-acting transcription factor 1
- TAF1: TAF1 RNA polymerase II, TATA box binding protein (TBP)-associated factor
- Csrp1: cysteine and glycine-rich protein 1
- Dlx5: distal-less homeobox 5
- Dlx5: controls GABA production
- Cdon: cell adhesion molecule-related/down-regulated by oncogenes
- MYT1: Myelin transcription factor 1
- C/EBP (Cebpd): CCAAT/enhancer binding protein (Cebpd), delta
- Mbp: myelin basic protein
- BCL6: B cell leukemia/lymphoma 6
- Gabrr2: gamma-aminobutyric acid (GABA) C receptor, subunit rho 2
- CTCF: CCCTC-binding factor
- SP3: trans-acting transcription factor 3
- mmu-miR-187-5p: no connection between Mecp2 and miR-187 in other sources than [3]
- PRPF3: PRP3 pre-mRNA processing factor 3 homolog (yeast)
- E2F1: E2F transcription factor 1
- REST: RE1-silencing transcription factor
- REST: Silences Mecp2 in non-neuronal tissue
- Mag: myelin-associated glycoprotein
- Fgf2: fibroblast growth factor 2
- Gprin1: G protein-regulated inducer of neurite outgrowth 1
- Tet1: tet methylcytosine dioxygenase 1
- hnRNP F (Hnrnpf): heterogeneous nuclear ribonucleoprotein F
- YB1 (Ybx1): Y box protein 1
Literature for components:
- Ncor1: PMID 23770565
- mmu-miR-222-5p: PMID 24615633
- MYT1: PMID 16613900
- Brn3 (Pou4f1): PMID 16613900
- mmu-miR-184-3p: PMID 20452318, 18203756
- mmu-miR-29b-1-5p: PMID 20716963
- mmu-miR-193a-5p: PMID 24615633
- Fgf4: PMID 24615633
- GABA: PMID 18203756
- mmu-miR-137-5p: PMID 20368621
- mmu-miR-329-5p: PMID 20716963
- Nf1: PMID 21423409
- Sst: PMID 2443785
- HB1: PMID 22615490
- Fut8: PMID 24615633
- mmu-miR-199a-3p: PMID 24615633
- Brn2 (Pou3f2): PMID 24615633
- YB1 (Ybx1): PMID 22615490
- Fgf3: PMID 24615633
- mmu-miR-130a-3p: PMID 20716963
- mmu-miR-199a-3p: PMID 22141737
- mmu-miR-130b: PMID 17573714
- NR1/GRIN1: PMID 16251272
- mmu-miR-146b-3p: PMID 20716963
- mmu-miR-483-5p: PMID 23431031
- Mef2c: PMID 2443785
- TAP1: PMID 24615633
- A2bp1 (Gm41414): PMID 2443785
- CNPase: PMID 22334035
- Glutamate: PMID 20392956
- mmu-miR-132-5p: PMID 20010955
- Ak087060: PMID 23611944
- Ezh2: PMID 20368621
- Gamt: PMID 2443785
- mmu-miR-199b-5p: PMID 20716963
- H3: PMID 20368621
- Oprk1: PMID 2443785
- mmu-miR-296-5p: PMID 20716963
- Arhgef26: PMID 23611944
- Sin3a: PMID 24615633
- Ak081227: PMID 23611944
- SP1: PMID 18820302
- GAD1: PMID 18203756, 25458568
- TAF1: PMID 18820302
- hnRNP H (Hnrnph1): PMID 20400852
- mmu-miR-342-3p: PMID 20716963
- mmu-miR-382-3p: PMID 20716963
- Dlx5: PMID 16251272, 18203756
- mmu-miR-221-5p: PMID 20716963
- mmu-miR-30a-3p: PMID 23960241
- mmu-miR-409-3p: PMID 20716963
- C/EBP (Cebpd): PMID 24615633
- mmu-miR-146a-5p: PMID 20716963
- Mbp: PMID 20697302
- mmu-miR-221-5p: PMID 24615633
- BCL6: PMID 16613900
- Gabrr2: PMID 23611944
- CTCF: PMID 18820302
- SP3: PMID 24615633
- mmu-miR-187-5p: PMID 24615633
- mmu-miR-152-5p: PMID 22141737
- PRPF3: PMID 21070191
- E2F1: PMID 24615633
- Fgf5: PMID 24615633
- REST: PMID 16613900
- Mag: PMID 20697302
- Fgf2: PMID 24615633
- Gprin1: PMID 2443785
- Tet1: PMID 24069510
- mmu-miR-92a-3p: PMID 20716963
- hnRNP F (Hnrnpf): PMID 20400852
- mmu-miR-122-5p: PMID 20716963
- YB1 (Ybx1): PMID 22615490, 16251272
- SP1: PMID 18820302, 16613900
References:
- Singh J et al. (2008) MECP2 genomic structure and function: insights from ENCODE. Nucleic Acids Res. PMID 18820302
- Guo Y et al. (2012) Chronic intermittent ethanol exposure and its removal induce a different miRNA expression pattern in primary cortical neuronal cultures. Alcohol Clin Exp Res. PMID 22141737
- Lusardi TA et al. (2010) Ischemic preconditioning regulates expression of microRNAs and a predicted target, MeCP2, in mouse cortex. J Cereb Blood Flow Metab. PMID 20010955
- Gonzales ML et al. (2012) Phosphorylation of distinct sites in MeCP2 modifies cofactor associations and the dynamics of transcriptional regulation. Mol Cell Biol. PMID 22615490
- Burmistrova OA et al. (2007) MicroRNA in schizophrenia: genetic and expression analysis of miR-130b (22q11). Biochemistry (Mosc). PMID 17573714
- Liyanage VR et al. (2014) Rett syndrome and MeCP2. Neuromolecular Med. PMID 24615633
- Mitchell AC et al. (2014) Transcriptional regulation of GAD1 GABA synthesis gene in the prefrontal cortex of subjects with schizophrenia. Schizophr Res. PMID 25458568
- Han K et al. (2013) Human-specific regulation of MeCP2 levels in fetal brains by microRNA miR-483-5p. Genes Dev. PMID 23431031
- Volkmann I et al. (2013) MicroRNA-mediated epigenetic silencing of sirtuin1 contributes to impaired angiogenic responses. Circ Res. PMID 23960241
- Long SW et al. (2011) A brain-derived MeCP2 complex supports a role for MeCP2 in RNA processing. Biosci Rep. PMID 21070191
- Maezawa I et al. (2010) Rett syndrome microglia damage dendrites and synapses by the elevated release of glutamate. J Neurosci. PMID 20392956
- Urdinguio RG et al. (2010) Disrupted microRNA expression caused by Mecp2 loss in a mouse model of Rett syndrome. Epigenetics. PMID 20716963
- Newnham CM et al. (2010) Alternative polyadenylation of MeCP2: Influence of cis-acting elements and trans-acting factors. RNA Biol. PMID 20400852
- Young JI et al. (2005) Regulation of RNA splicing by the methylation-dependent transcriptional repressor methyl-CpG binding protein 2. Proc Natl Acad Sci U S A. PMID 16251272
- Smith RM et al. (2011) Synaptic signaling and aberrant RNA splicing in autism spectrum disorders. Front Synaptic Neurosci. PMID 21423409
- Vora P et al. (2010) A novel transcriptional regulator of myelin gene expression: implications for neurodevelopmental disorders. Neuroreport. PMID 20697302
- Dag H Yasui et al. (2013) MeCP2 modulates gene expression pathways in astrocytes Mol Autism. PMID 23351786
- Szulwach KE et al. (2010) Cross talk between microRNA and epigenetic regulation in adult neurogenesis. J Cell Biol. PMID 20368621
- Cartron PF et al. (2013) Identification of TET1 Partners That Control Its DNA-Demethylating Function. Genes Cancer. PMID 24069510
- Chahrour M et al. . PMID 2443785
- Liu J et al. (2006) Identification of cis-regulatory elements for MECP2 expression. Hum Mol Genet. PMID 16613900
- Wu W et al. (2012) Downregulation of CNPase in a MeCP2 deficient mouse model of Rett syndrome Neurol Res. PMID 22334035
- Lyst MJ et al. (2013) Rett syndrome mutations abolish the interaction of MeCP2 with the NCoR/SMRT co-repressor. Nat Neurosci. PMID 23770565
- Nomura T et al. (2008) MeCP2-dependent repression of an imprinted miR-184 released by depolarization. Hum Mol Genet. PMID 18203756
- Liu C et al. (2010) Epigenetic regulation of miR-184 by MBD1 governs neural stem cell proliferation and differentiation. Cell Stem Cell. PMID 20452318
- Petazzi P et al. (2013) Dysregulation of the long non-coding RNA transcriptome in a Rett syndrome mouse model. RNA Biol. PMID 23611944